MNXR96452: Xenobiotic transport

Reaction: (1S,5R)-carveol (MNXM1371224) [side 1] = (1S,5R)-carveol (MNXM1371224) [side 2]
Mass and charge balanced. Transport between compartments.

The same reaction in each source database:
- BiGG CARVEOLte (Xenobiotic transport): (-)-trans-carveol [cytosol] = (-)-trans-carveol [extracellular]
- BiGG EX_carveol_e ((E)-carveol exchange): (-)-trans-carveol [model boundary] = (-)-trans-carveol [extracellular]
- VMH CARVEOLte: (-)-trans-carveol [extracellular] => (-)-trans-carveol [cytosol]
